MNXR183491: reaction in the MetaNetX namespace

Reaction: 3 Reduced flavoprotein (MNXM728241) + 6-deoxocastasterone (MNXM735210) + 3 O2 (MNXM735438) = 3 Oxidized flavoprotein (MNXM729105) + brassinolide (MNXM739698) + 4 H2O (WATER)
Not balanced or not checked.

The same reaction in each source database:
- ModelSEED rxn40424: 3 O2 + 3 Reduced flavoprotein + 6-Deoxocastasterone = 4 H2O + Brassinolide + 3 Oxidized flavoprotein
